# complex I assembly factor TIMMDC1
KEGG ortholog K23505
Symbol: TIMMDC1

Diseases:
* Mitochondrial complex I deficiency (H00473)

Functional classification:
* KEGG Orthology (KO) > Brite Hierarchies > Protein families: genetic information processing > Mitochondrial biogenesis
* Mitochondrial biogenesis > Mitochondrial quality control factors > Mitochondrial respiratory chain complex assembly factors > Complex-I assembly factors

Genes in model organisms:
* Homo sapiens (human): TIMMDC1
* Mus musculus (house mouse): Timmdc1
* Drosophila melanogaster (fruit fly): 140up
* Caenorhabditis elegans (nematode): Y38F2AR.3
* Rattus norvegicus (rat): Timmdc1
* Danio rerio (zebrafish): timmdc1

Cross-references:
* GO: 0032981

References:
* Escarceller M et al. Identification and expression analysis of C3orf1, a novel human gene homologous to the Drosophila RP140-upstream gene. DNA Seq 11:335-8 (2000) doi:10.3109/10425170009033252
